Left side:
- a 2-acylglycerol [2-monoglyceride]: CHEBI:17389; formula C4H7O4R, charge 0; SMILES [1*]C(=O)OC(CO)CO
- a 1,2-diacyl-sn-glycero-3-phosphocholine [1,2-diacyl-sn-glycero-3-phosphocholine]: CHEBI:57643; formula C10H18NO8PR2, charge 0; SMILES [1*]C(=O)OC[C@H](COP(=O)([O-])OCC[N+](C)(C)C)OC([2*])=O
Right side:
- a 1,2-diacylglycerol [1,2-diglyceride]: CHEBI:49172; formula C5H6O5R2, charge 0; SMILES [1*]C(=O)OCC(CO)OC([2*])=O
- a 2-acyl-sn-glycero-3-phosphocholine [2-acyl-sn-glycero-3-phosphocholine]: CHEBI:57875; formula C9H19NO7PR, charge 0; SMILES [1*]C(=O)O[C@H](CO)COP(=O)([O-])OCC[N+](C)(C)C
Reaction SMILES (left to right): [1*]C(=O)OC(CO)CO.[1*]C(=O)OC[C@]([H])(COP(=O)([O-])OCC[N+](C)(C)C)OC([2*])=O>>[1*]C(=O)OCC(CO)OC([2*])=O.[1*]C(=O)O[C@H](CO)COP(=O)([O-])OCC[N+](C)(C)C
Status: preliminary, chemically balanced.

Enzymes curated in Swiss-Prot (5 proteins, 5 organisms):
- Bos taurus (Bovine): PLA2G15, Lysosomal phospholipase A and acyltransferase (Q8WMP9; physiological direction left-to-right; by similarity)
- Canis lupus familiaris (Dog) (Canis familiaris): PLA2G15, Lysosomal phospholipase A and acyltransferase (Q6XPZ3; physiological direction left-to-right; by similarity)
- Homo sapiens (Human): PLA2G15, Lysosomal phospholipase A and acyltransferase (Q8NCC3; physiological direction left-to-right; by similarity)
- Mus musculus (Mouse): Pla2g15, Lysosomal phospholipase A and acyltransferase (Q8VEB4; physiological direction left-to-right; curator inference; PMID:17626977)
- Rattus norvegicus (Rat): Pla2g15, Lysosomal phospholipase A and acyltransferase (Q675A5; physiological direction left-to-right; by similarity)

Literature: PMID:18037386

These participants make up RHEA:78443: a 2-acylglycerol + a 1,2-diacyl-sn-glycero-3-phosphocholine = a 1,2-diacylglycerol + a 2-acyl-sn-glycero-3-phosphocholine
Specific form of: a 2-acylglycerol + a 1,2-diacyl-sn-glycero-3-phosphocholine = a monoacyl-sn-glycero-3-phosphocholine + a 1,2-diacylglycerol (RHEA:44824)
